holo-[(hydroxy)phthioceranic acid synthase] (cpd42856) in ModelSEED biochemistry

Consumed in:
- ATP + Palmitate + holo-[(hydroxy)phthioceranic acid synthase] <=> PPi + AMP + hexadecanoyl-[(hydroxy)phthioceranic acid synthase] (rxn54622)
- ATP + ocdca + holo-[(hydroxy)phthioceranic acid synthase] <=> PPi + AMP + octadecanoyl-[(hydroxy)phthioceranic acid synthase] (rxn54623)
- (hexadecanoyl)adenylate + holo-[(hydroxy)phthioceranic acid synthase] <=> AMP + H+ + hexadecanoyl-[(hydroxy)phthioceranic acid synthase] (rxn54624)
- (octadecanoyl)adenylate + holo-[(hydroxy)phthioceranic acid synthase] <=> AMP + H+ + octadecanoyl-[(hydroxy)phthioceranic acid synthase] (rxn54627)